Drug: Aumolertinib mesylate (USAN)
KEGG drug D12259
Also called: Aumseqa (TN)

Properties:
- Formula: C30H35N7O2. CH4SO3
- Exact mass: 621.2733
- Mol weight: 621.75

Efficacy:
- Antineoplastic, Receptor tyrosine kinase inhibitor

Targets:
- EGFR* [HSA_VAR:1956v2]

Pathways of the targets:
- EGFR tyrosine kinase inhibitor resistance (hsa01521)
- MAPK signaling pathway (hsa04010)
- ErbB signaling pathway (hsa04012)
- Pathways in cancer (hsa05200)

Class:
- Antineoplastic
- DG01918  Tyrosine kinase inhibitor
- DG01917  Receptor tyrosine kinase inhibitor
- DG03162  EGFR inhibitor

Classification:
- Anatomical Therapeutic Chemical (ATC) classification > L ANTINEOPLASTIC AND IMMUNOMODULATING AGENTS > L01 ANTINEOPLASTIC AGENTS > L01E PROTEIN KINASE INHIBITORS > L01EB Epidermal growth factor receptor (EGFR) tyrosine kinase inhibitors > L01EB11 Aumolertinib
- Drug groups > Antineoplastic > DG01918  Tyrosine kinase inhibitor > DG01917  Receptor tyrosine kinase inhibitor > DG03162  EGFR inhibitor > DG03209  Aumolertinib
- Target-based classification of drugs > Protein kinases > Receptor tyrosine kinases (RTK) > EGFR family > EGFR* [HSA_VAR:1956v2]
- New drug approvals in Europe [br08329.html] > European public assessment reports (EPAR) authorised medicine
- New drug approvals in the USA, Europe and Japan [br08328.html] > Approval dates by FDA, EMA and PMDA

Comment:
- ATC code: L01EB11
- Chemical structure group: DG03209

Cross-references:
- CAS: 2134096-06-1
- PubChem: 497620672
